benzoate biosynthesis III (CoA-dependent, non-β-oxidative)

Organisms with evidence: Hypericum androsaemum
Source: PlantCyc 17.0

Identifier: PWY-6446
Pathway class: Benzoate Biosynthesis
Sub-pathways: cinnamoyl-CoA biosynthesis
Linked pathways: L-phenylalanine -> L-phenylalanine biosynthesis II
Expected taxonomic range: Viridiplantae
References: PMID 11882941, 11216850, 19400653, 16600669, 11219576, 17234289

Summary:
General Background Benzoate is derived from the phenylpropanoid biosynthesis pathway. A subset of the benzoate-derived compounds, such as phenylethylbenzoate, benzylbenzoate methylbenzoate, are volatile and are often important constituents of floral scents [PMID 15286288, 12884048, 12226525, 12361714]. In addition, salicylic acid (SA) and methylsalicylate (MeSA) contribute significantly to plant defense signaling [PMID 19400653] and benzoate-derived secondary metabolites, such as xanthones [PMID 20156171, 19384730], may also help to protect plants from attack [PMID 16600669]. An important step in the creation of these volatile compounds is the shortening of the 3-carbon side-chain present on trans-cinnamic acid. At least three different biosynthetic routes for volatile benzenoid biosynthesis have been proposed and there is evidence that a subset of the different pathways may operate in individual species. For example, Petunia x hybrida has at least two pathways present (beta-oxidative, CoA-dependent and "non-beta-oxidative, non-CoA-dependent), whereas cucumber (Cucumis sativus) and Nicotiana attenuata seem to lack the "non-oxidative" variant [PMID 11219576]. Meanwhile, this pathway, a hybrid between the other two, exists in Hypericum androsaemum. A greater understanding of the metabolic pathways involved in benzenoid biosynthesis may contribute to genetic engineering efforts aimed at altering floral scents [PMID 17234289], modifying SA-based defense responses, or changing the levels of other secondary defense metabolites and pigment compounds, such as xanthones [PMID 11882941], that derive from this pathway. About This Pathway In this benzoate biosynthesis variant, the removal of the 2-carbon unit from the side chain is accomplished by adding a water across the double bond in (E)-cinnamoyl-CoA and then removing acetyl-CoA. Thus, this pathway is CoA-dependent but does not involve the other enzymatic steps associated with β-oxidation [PMID 11882941]. Although all enzymatic activities associated with all of the steps in this pathway have been observed experimentally in Hypericum androsaemum, none of the genes encoding the enzymes have been cloned to date [PMID 11882941]. The activity of several enzymes in this pathway appears to be up-regulated by methyl jasmonate and precedes a rise in the production of xanthones, a class of secondary metabolites made in Hypericum androsaemum [PMID 11882941].

Reaction steps:
[cinnamoyl-CoA biosynthesis]
1. L-phenylalanine => trans-cinnamate + ammonium (EC 4.3.1.25, 4.3.1.24; PHENYLALANINE-AMMONIA-LYASE-RXN)
   enzyme: phenylalanine ammonia lyase [Arabidopsis thaliana], encoded by PAL1 (AT2G37040); evidence: PMID 7888622
2. trans-cinnamate + coenzyme A + ATP => (E)-cinnamoyl-CoA + AMP + pyrophosphate (EC 6.2.1; RXN-2001)
   enzyme: cinnamate:CoA ligase [Hypericum calycinum], encoded by CNL; activated by Mg2+, K+; inhibited by Cu2+; located in peroxisome; evidence: PMID 22992510. Note: CNL has cinnamate:CoA ligase activity based on in vitro assays. Though CNL can act on a number of substrates, the level of activity is substantially reduced when compounds other than trans-cinnamate are used in the assay. For example, CoA ligase activity is drops by almost 80% when 4-coumarate is used as the substrate. Transcripts of CNL are up-regulated following treatment with a yeast elicitor and prior to production of the hyperxanthone E phytoalexin suggesting that this enzyme helps to shunt trans-cinnamate towards benzenoid compound biosynthesis, such as hyperxanthone E biosynthesis, and away from phenylpropanoid biosynthesis. The activity of this enzyme depends on Mg2+ and K+. Optimal concentrations for these cations are 2.5 and 100 mM, respectively.
   enzyme: cinnamate:CoA ligase [Hypericum androsaemum], gene not recorded; evidence: PMID 11882941. Note: This enzymatic activity was detected in extracts of cell cultures of Hypericum androsaemum. This was the sole activity detected in the 0-30% ammonium sulfate fractions of the extract. Further testing revealed that 3-coumaric acid could also be used as a substrate by the enzyme in vitro (with only 33% of the activity observed with trans-cinnamate) but, several other cinnamic and benzoic acids were not suitable enzymes at all in vitro. The activity of this enzyme in cell cultures appears to be up-regulated by methyl jasmonate. This plant signaling defense compound also stimulates the activity of several other enzymes in the benzoate biosynthesis III (CoA-dependent, non-β-oxidative) pathway, and precedes a rise in the production of xanthones, a class of secondary metabolites made in Hypericum androsaemum.
   enzyme: trans-cinnamate:CoA ligase [Petunia x hybrida], encoded by CNL; located in peroxisome; evidence: PMID 22649270, 22771854. Note: CNL (CiNnamate:CoA Ligase),also known as AAE (Acyl Activating Enzyme), is believed to perform the first committed step in a benzenoid biosynthetic route in Petunia x hybrida [PMID 22771854, 22649270]. Recombinant His-tagged CNL affinity-purified from E.coli showed activity with 4-coumarate, trans-caffeate, and trans-cinnamate in vitro. But, it had the highest affinity for and highest catalytic activity with trans-cinnamate suggesting that this is the preferred endogenous substrate for this enzyme. CNL/AAE did not show any activity with ferulic acid, benzoic acid, or short, medium, or long-chain fatty acids. Its cinnamate:CoA ligase activity was further supported through experiments performed using a chemically refolded recombinant preparation of CNL derived from a cDNA that gives rise to a shorter protein. Several additional types of evidence support the identity of CNL/AAE as a trans-cinnamate:CoA ligase. First, changes in AAE transcripts levels seem to match those observed for other enzymes participating in the floral volatile benzenoid/phenylpropanoid biosynthetic pathway and CNL/AAE transcripts are similarly expressed at a notably higher level in petal limb tissue. Second, RNAi-based analyses reveal that knocking down CNL/AAE transcript levels compromise the ability of the plants to produce benzenoid compounds downstream of benzoyl-CoA such as phenylethylbenzoate and benzylbenzoate. Finally, CNL/AAE localizes to the peroxisome consistent with the localization of another enzyme in this pathway [PMID 22649270, 22771854, 19659733].
3. (E)-cinnamoyl-CoA + H2O <=> (S)-3-hydroxy-3-phenylpropanoyl-CoA (EC 4.2.1.17; RXN-2002)
   enzyme: cinnamoyl-CoA hydratase [Hypericum androsaemum], gene not recorded; evidence: PMID 11882941. Note: This enzyme activity could be detected in desalted cell free extracts in the absence of NAD+ and CoA. Although the identities of the final end products, acetyl-CoA and benzaldehyde were confirmed, the intermediate product, 3-hydroxy-3-phenylpropionyl-CoA was never recovered leading the researchers to suggest that a single bi-functional enzyme catalyzes two sequential reactions. There is some precedent for the existence of a similar dual activity enzyme, feruloyl-CoA hydratase / lyase in Pseudomonas fluorescens [PMID 9461612, 9611814]. Further ammonium sulfate fractionation led to an enrichment of the cinnamoyl-CoA hydratase/lyase activity in the 40-50% fraction. This partially purified enzyme had the highlest level of activity with cinnamoyl-CoA, minor activity (33%) with 3-coumaroyl-CoA, and no activity with 4-coumaroyl-CoA or 2-coumaroyl-CoA in vitro. The activity of this enzyme in cell cultures appears to be up-regulated by methyl jasmonate. This plant signaling defense compound also stimulates the activity of several other enzymes in the benzoate biosynthesis III (CoA-dependent, non-β-oxidative) pathway, and precedes a rise in the production of xanthones, a class of secondary metabolites made in Hypericum androsaemum.
4. (S)-3-hydroxy-3-phenylpropanoyl-CoA => benzaldehyde + acetyl-CoA (RXN-11278)
   enzyme: cinnamoyl-CoA lyase [Hypericum androsaemum], gene not recorded; evidence: PMID 11882941. Note: This enzyme activity could be detected in desalted cell free extracts in the absence of NAD+ and CoA. Although the identities of the final end products, acetyl-CoA and benzaldehyde were confirmed, the intermediate product, 3-hydroxy-3-phenylpropionyl-CoA was never recovered leading the researchers to suggest that a single bi-functional enzyme catalyzes two sequential reactions. There is some precedent for the existence of a similar dual activity enzyme, feruloyl-CoA hydratase / lyase in Pseudomonas fluorescens [PMID 9461612, 9611814]. Further ammonium sulfate fractionation led to an enrichment of the cinnamoyl-CoA hydratase/lyase activity in the 40-50% fraction. This partially purified enzyme had the highlest level of activity with cinnamoyl-CoA, minor activity (33%) with 3-coumaroyl-CoA, and no activity with 4-coumaroyl-CoA or 2-coumaroyl-CoA in vitro. The activity of this enzyme in cell cultures appears to be up-regulated by methyl jasmonate. This plant signaling defense compound also stimulates the activity of several other enzymes in the benzoate biosynthesis III (CoA-dependent, non-β-oxidative) pathway, and precedes a rise in the production of xanthones, a class of secondary metabolites made in Hypericum androsaemum.
5. benzaldehyde + H2O + NAD+ <=> benzoate + NADH + 2 H+ (EC 1.2.1.28; BENZALDEHYDE-DEHYDROGENASE-NAD+-RXN)
   enzyme: benzaldehyde dehydrogenase [Antirrhinum majus], encoded by G-11841; inhibited by benzaldehyde; evidence: PMID 19292760. Note: BALDH is an aldehyde dehydrogenase that plays an important role in the production of benzoic acid and downstream volatile benzenoids in Antirrhinum majus. Its activity can be detected in crude protein extracts (10.52 +/- 1.2 pkat mg^-1) derived from petal lobes. Transcript levels for this enzyme vary both developmentally and diurnally in a manner consistent with the benzoate and volatile benzenoid production pattern. BALDH was able to accept a large number of substrates in vitro including several saturated aliphatic aldehydes, such as acetaldehyde and seven aromatic aldehydes. Within the latter class, the enzyme was most active with benzaldehyde, though also showed reduced activity with phenylacetaldehyde (62%) and trans-cinnamaldehyde (47%). Despite its promiscuity, the apparent Kcat/Km for the enzyme with benzaldehyde (224 +/- 10 mM^-1 s^-1) is roughly five times higher than with phenylacetaldehyde (47 +/- 9 mM^-1 s^-1) suggesting that the former is the preferred aromatic aldehyde substrate in vitro. Over-expression of BALDH in Petunia x hybrida led to increased production of free benzoate and downstream volatile benzenoid compounds confirming the activity of this enzyme in vivo. Despite its high level of activity with acetaldehyde in vitro (apparent Kcat/Km 1081+/- 160 = mM^-1 s^-1), it is unclear whether this enzyme acts on this substrate in vivo. Acetaldehyde is required for pollen germination, but there is no evidence for BALDH transcript expression in pollen either before or a day after pollen germination. However, this does not rule out the possibility that BALDH is involved in acetate formation in floral tissues where it is expressed. Localization studies performed in Arabidopsis and snapdragon indicate that BALDH is a mitochondrial enzyme. Gel filtration chromatography of the enzyme suggest that it is likely to exist as a tetramer.
   enzyme: benzaldehyde dehydrogenase [Arabidopsis thaliana], encoded by AAO4 (AT1G04580); evidence: PMID 19297586. Note: A protein was purified by serial chromatography from seeds and leaves of Arabidopsis thaliana. The protein was shown to have benzaldehyde oxidase activity. This enzyme was recombinantly expressed in E.coli and increased 3 folds the levels of BO activity in the crude bacterial extracts.

Genes (4): PAL1, CNL, G-11841, AAO4
